An enzyme

Reaction
acetyl-CoA + dTDP-4-amino-4,6-dideoxy-alpha-D-glucose = CoA + dTDP-4-acetamido-4,6-dideoxy-alpha-D-glucose

Reactions in KEGG
Acetyl-CoA + dTDP-4-amino-4,6-dideoxy-D-glucose <=> CoA + dTDP-4-acetamido-4,6-dideoxy-D-glucose (R10174)

Substrates
acetyl-CoA; dTDP-4-amino-4,6-dideoxy-alpha-D-glucose

Products
CoA; dTDP-4-acetamido-4,6-dideoxy-alpha-D-glucose

Pathways
O-Antigen nucleotide sugar biosynthesis (map00541)
Metabolic pathways (map01100)

The enzyme described above: dTDP-4-amino-4,6-dideoxy-D-glucose acyltransferase
EC 2.3.1.209
Class: Transferases > Acyltransferases > Transferring groups other than aminoacyl groups
Systematic name: acetyl-CoA:dTDP-4-amino-4,6-dideoxy-alpha-D-glucose N-acetyltransferase
Also called: VioB

Comment
The non-activated product, 4-acetamido-4,6-dideoxy-alpha-D-glucose, is part of the O antigens of Shigella dysenteriae type 7 and Escherichia coli O7.

Orthologs
dTDP-4-amino-4,6-dideoxy-D-glucose acyltransferase (vioB, K21379)

History
EC 2.3.1.209 created 2012

References
Wang Y et al. Biochemical characterization of dTDP-D-Qui4N and dTDP-D-Qui4NAc biosynthetic pathways in Shigella dysenteriae type 7 and Escherichia coli O7. J Bacteriol 189:8626-35 (2007) PMID:17905981
